MNXR162884: Triacylglycerol acylhydrolase (16:0/16:0/16:0)

Reaction: hexadecanoate + 1,2-dihexadecanoyl-sn-glycerol = Triacylglycerol (16:0/16:0/16:0) + H2O
Not balanced or not checked.
Compounds:
- hexadecanoate (MNXM108; chebi:7896), C16H31O2, charge -1, SMILES CCCCCCCCCCCCCCCC(=O)[O-]
- 1,2-dihexadecanoyl-sn-glycerol (MNXM3132; chebi:82929), C35H68O5, charge 0, SMILES CCCCCCCCCCCCCCCC(=O)OC[C@H](CO)OC(=O)CCCCCCCCCCCCCCC
- Triacylglycerol (16:0/16:0/16:0) (MNXM1094173; biggM:tag160160160)
- H2O (WATER; mnx:WATER), H2O, charge 0, SMILES [H]O[H]

The same reaction in each source database:
- BiGG TAGAH_PALM_PALM_PALM_c (Triacylglycerol acylhydrolase (16:0/16:0/16:0)): 1,2-Diacyl-sn-glycerol (dihexadecanoyl, n-C16:0) + H+ + Hexadecanoate (n-C16:0) = H2O H2O + Triacylglycerol (16:0/16:0/16:0)
